Reaction: limonin + H2O = Limonoate A-ring-lactone
Mass and charge balanced.
Compounds:
- limonin (MNXM732269; chebi:16226), C26H30O8, charge 0, SMILES CC1(C)O[C@H]2CC(=O)OC[C@]23[C@H]2CC[C@@]4(C)[C@H](C5=COC=C5)OC(=O)[C@H]5O[C@]54[C@]2(C)C(=O)C[C@@H]13
- H2O (WATER; mnx:WATER), H2O, charge 0, SMILES [H]O[H]
- Limonoate A-ring-lactone (MNXM7491; chebi:80679), C26H32O9, charge 0, SMILES CC1(C)O[C@H]2CC(=O)OC[C@]23[C@H]2CC[C@@](C)([C@@H](O)C4=COC=C4)[C@@]4(O[C@@H]4C(=O)O)[C@]2(C)C(=O)C[C@@H]13

The same reaction in each source database:
- KEGG: Limonin + H2O <=> Limonoate A-ring-lactone
- ModelSEED: H2O + Evodin = H+ + Limonoate A-ring-lactone

Names: limonin-D-ring-lactone lactonohydrolase; Limonin-D-ring-lactone lactonohydrolase; R08462; limonin-D-ring-lactonase
EC numbers: 3.1.1.36 (limonin-D-ring-lactonase)
Source identifiers: KEGG R08462, ModelSEED rxn13948
MetaNetX MNXR112007
